# HMC complex
Organism: Saccharomyces cerevisiae S288C
Complex Portal accession: CPX-1276
Also called: High-molecular-weight complex

Represses HAP1 activity in the absence of heme, thus modulating oxygen dependent gene expression. The HMC complex is associated with low DNA-binding and transcriptional activities. Heme disrupts the HMC and allows HAP1 to form a dimer, with higher DNA-binding and transcription rate properties.

Properties: This complex is described as high-molecular weight but this has not actually been measured. Whilst this has been curated a a single large complex, it is possible that smaller variants exist, containing different paralogous proteins.

Gene Ontology: response to oxygen levels (GO:0070482)

Components:
1. HSP82 (ATP-dependent molecular chaperone HSP82, UniProt P02829)
2. HAP1 (Heme-responsive zinc finger transcription factor HAP1, UniProt P0CE41)
3. SSA1 (Heat shock protein SSA1, UniProt P10591)
4. SSA2 (Heat shock protein SSA2, UniProt P10592)
5. HSC82 (ATP-dependent molecular chaperone HSC82, UniProt P15108)
6. YDJ1 (Mitochondrial protein import protein MAS5, UniProt P25491)
7. SRO9 (RNA-binding protein SRO9, UniProt P25567)

Evidence: biological system reconstruction evidence based on inference from background scientific knowledge used in manual assertion (ECO:0005547)
References: PMID 11689685